MNXR200356: reaction in the MetaNetX namespace

Reaction: an L-alpha-amino acid + an uncharged tRNA = a charged tRNA + H2O
Not balanced or not checked.

The same reaction in each source database:
- MetaCyc RXN-23885: a charged tRNA + H2O => an uncharged tRNA + an L-amino acid + H+
